Organism: Arabidopsis thaliana
Source: ATRM (Arabidopsis Transcriptional Regulatory Map)

Repressed targets (1):
- TT8 (AT4G09820), basic helix-loop-helix (bHLH) DNA-binding superfamily protein: PMID 19933203

Regulon: LBD39 regulon
Regulator gene: AT4G37540, LOB domain-containing protein 39
